A drug

[Properties]
  Formula: C41H71N3O8
  Exact mass: 733.5241
  Mol weight: 734.02

[Efficacy]
  Antibiotic (veterinary)

[Class]
  Antibacterial
  DG01551  Macrolide antibiotic
  DG01876  16-Membered ring macrolide antibiotic

The drug described above: Tildipirosin (USAN/INN)
KEGG drug D10492
Also called: Zuprevo [veterinary] (TN)

[Classification]
  Drug groups > Antibacterial > DG01551  Macrolide antibiotic > DG01876  16-Membered ring macrolide antibiotic

[Comment]
  Treatment of bovine respiratory disease

[Cross-references]
  CAS: 328898-40-4
  PubChem: 172232585
